Pathway figure: The glycerol synthesis pathway via photosynthesis or starch degradation
Paper: The Time-Resolved Salt Stress Response of Dunaliella tertiolecta—A Comprehensive System Biology Perspective. Linda Keil, et al. Int J Mol Sci. 2023 Oct;24(20). PMC10607294, F4

Caption: Schematic illustration of the glycerol synthesis pathway via photosynthesis or starch degradation. cG3pdh: chimeric glycerol-3-phosphate dehydrogenase; DHA: Dihydroxyacetone; Dhak: Dihydroxyacetone kinase; DHAP: Dihydroxyacetone phosphate; Dhar: Dihydroxyacetone reductase; Fructose 1,6BP: Fructose-1,6-bisphosphate; G3P: Glycerol-3-phosphate; G3pdh: Glycerol-3-phosphate dehydrogenase; G3pp: Glycerol-3-phosphate phosphatase; GK: Glycerol kinase; PFK: phosphofructokinase. The cG3pdh might substitute the absence of G3pp.
